Pathway: GMP biosynthesis
Organism: Limosilactobacillus reuteri (strain DSM 20016) (Lactobacillus reuteri)

Class: Purine metabolism

Sub-pathway: GMP from XMP (L-Gln route)
Step 1 of 1: GMP synthase [glutamine-hydrolyzing], gene guaA (Lreu_1617), UniProt A5VLY3, EC 6.3.5.2
  XMP + L-glutamine + ATP + H2O = GMP + L-glutamate + AMP + diphosphate + 2 H(+) [RHEA:11680]
  Function: Catalyzes the synthesis of GMP from XMP.
  Evidence for the pathway: by sequence model
